MNXR191614: reaction in the MetaNetX namespace

Reaction: 2 5'-deoxyadenosine + 2 Oxidized-flavodoxins + CO2 + 1-(beta-D-xylopyranosyl)cytosine + 2 L-methionine = 2 Reduced-flavodoxins + 2 S-adenosyl-L-methionine + cytosylglucuronic acid
Not balanced or not checked.
Compounds:
- 5'-deoxyadenosine (MNXM1103313; chebi:17319), C10H13N5O3, charge 0, SMILES C[C@H]1O[C@@H](N2C=NC3=C2N=CN=C3N)[C@H](O)[C@@H]1O
- Oxidized-flavodoxins (MNXM1105930; seedM:cpd27758)
- CO2 (MNXM13; chebi:16526), CO2, charge 0, SMILES O=C=O
- 1-(beta-D-xylopyranosyl)cytosine (MNXM149010; chebi:132134), C9H13N3O5, charge 0, SMILES NC1=NC(=O)N([C@@H]2OC[C@@H](O)[C@H](O)[C@H]2O)C=C1
- L-methionine (MNXM738804; chebi:57844), C5H11NO2S, charge 0, SMILES CSCC[C@H]([NH3+])C(=O)[O-]
- Reduced-flavodoxins (MNXM1107626; seedM:cpd28083)
- S-adenosyl-L-methionine (MNXM1363767; chebi:59789), C15H23N6O5S, charge 1, SMILES C[S+](CC[C@H]([NH3+])C(=O)[O-])C[C@H]1O[C@@H](N2C=NC3=C2N=CN=C3N)[C@H](O)[C@@H]1O
- cytosylglucuronic acid (MNXM147458; chebi:132133), C10H13N3O7, charge 0, SMILES NC1=NC(=O)N([C@@H]2O[C@H](C(=O)O)[C@@H](O)[C@H](O)[C@H]2O)C=C1

The same reaction in each source database:
- ModelSEED rxn42837: 2 S-Adenosyl-L-methionine + 3 H+ + 2 Reduced-flavodoxins + cytosyl-beta-D-glucuronate = CO2 + 2 L-Methionine + 2 5'-Deoxyadenosine + 2 Oxidized-flavodoxins + cytosyl-alpha-L-arabinopyranose
